Curated chemical-gene interactions, Comparative Toxicogenomics Database (part 2 of 14)
Organism: Mus musculus

- Il6, Tnf (PMID 27818225)
- Abcc4 (PMID 34058177)
- Atf3 (PMID 16569931)
- Esr1 (PMID 17509364)
- Pgr (PMID 29526645)

The compound results in decreased secretion of protein:
- Ccl2, Il4, Il6, Tnf (PMID 12538720)
- Ifng, Il10 (PMID 15885639)

The compound results in increased secretion of protein:
- Got1, Gpt (PMID 36329302)
- Alpl (PMID 26040663)
- Il2 (PMID 12538720)
- Ins1 (PMID 29935216)

The compound analog results in decreased expression of mRNA:
- S100g, Trpv5, Trpv6 (PMID 23142789)

The compound analog results in decreased expression of protein:
- S100g, Trpv5, Trpv6 (PMID 23142789)

The compound affects the secretion of protein:
- Ccl2 (PMID 15885639)
- Ifng (PMID 12538720)

The compound binds to protein:
- Esr1 (PMID 11162928)
- Esr2 (PMID 19913605)

The compound results in increased activity of protein:
- Nfe2l2 (PMID 30114225)
- Nr1i3 (PMID 12948398)

The compound results in increased expression of:
- Atf3 (PMID 18001166)

The compound results in increased methylation of exon:
- Esr1 (PMID 31463084)

The compound results in increased methylation of promoter:
- Esr2 (PMID 31463084)

The compound affects the localization of protein:
- Izumo1r (PMID 31931096)

The compound results in decreased phosphorylation of protein:
- Sirt1 (PMID 34058177)

The compound results in decreased activity of protein:
- Stat5b (PMID 30114225)

The compound results in increased cleavage of protein:
- Zp2 (PMID 31931096)

Interactions in context:
- [Tetrachlorodibenzodioxin co-treated with the compound] results in increased expression of AAMP mRNA (PMID 17942748)
- [Tetrachlorodibenzodioxin co-treated with the compound] results in increased expression of AARS1 mRNA (PMID 17942748)
- [Tetrachlorodibenzodioxin co-treated with the compound] results in increased expression of AATF mRNA (PMID 17942748)
- [Tetrachlorodibenzodioxin co-treated with the compound] results in increased expression of ABCA6 mRNA (PMID 17942748)
- [Tetrachlorodibenzodioxin co-treated with the compound] results in increased expression of ABCB10 mRNA (PMID 17942748)
- alisol B 23-acetate inhibits the reaction [the compound results in decreased expression of ABCB11 mRNA] (PMID 26040663)
- alisol B 23-acetate inhibits the reaction [the compound results in decreased expression of ABCB11 protein] (PMID 26040663)
- ESR1 gene mutant form inhibits the reaction [the compound results in increased expression of ABCB11 mRNA] (PMID 29112739)
- ESR1 protein promotes the reaction [the compound results in decreased expression of ABCB11 mRNA] (PMID 16606610)
- [Metformin co-treated with the compound] results in decreased expression of ABCB11 protein (PMID 34058177)
- pregna-4,17-diene-3,16-dione inhibits the reaction [alisol B 23-acetate inhibits the reaction [the compound results in decreased expression of ABCB11 mRNA]] (PMID 26040663)
- pregna-4,17-diene-3,16-dione promotes the reaction [the compound results in decreased expression of ABCB11 mRNA] (PMID 26040663)
- SRT1720 inhibits the reaction [the compound results in decreased expression of ABCB11 mRNA] (PMID 27818225)
- SRT1720 inhibits the reaction [the compound results in decreased expression of ABCB11 protein] (PMID 27818225)
- [Tetrachlorodibenzodioxin co-treated with the compound] results in increased expression of ABCB11 mRNA (PMID 17942748)
- [Tetrachlorodibenzodioxin co-treated with the compound] results in decreased expression of ABCB1A mRNA (PMID 17942748)
- [Tetrachlorodibenzodioxin co-treated with the compound] results in increased expression of ABCC1 mRNA (PMID 17942748)
- alisol B 23-acetate inhibits the reaction [the compound results in decreased expression of ABCC2 mRNA] (PMID 26040663)
- alisol B 23-acetate inhibits the reaction [the compound results in decreased expression of ABCC2 protein] (PMID 26040663)
- pregna-4,17-diene-3,16-dione inhibits the reaction [alisol B 23-acetate inhibits the reaction [the compound results in decreased expression of ABCC2 mRNA]] (PMID 26040663)
- pregna-4,17-diene-3,16-dione promotes the reaction [the compound results in decreased expression of ABCC2 mRNA] (PMID 26040663)
- SRT1720 inhibits the reaction [the compound results in decreased expression of ABCC2 mRNA] (PMID 27818225)
- SRT1720 inhibits the reaction [the compound results in decreased expression of ABCC2 protein] (PMID 27818225)
- [Tetrachlorodibenzodioxin co-treated with the compound] results in increased expression of ABCC3 mRNA (PMID 17942748)
- Metformin inhibits the reaction [the compound results in increased expression of ABCC4 protein] (PMID 34058177)
- [Tetrachlorodibenzodioxin co-treated with the compound] results in increased expression of ABCC5 mRNA (PMID 17942748)
- [Tetrachlorodibenzodioxin co-treated with the compound] results in increased expression of ABCE1 mRNA (PMID 17942748)
- [Tetrachlorodibenzodioxin co-treated with the compound] results in increased expression of ABCF1 mRNA (PMID 17942748)
- [Tetrachlorodibenzodioxin co-treated with the compound] results in increased expression of ABCF2 mRNA (PMID 17942748)
- [Tetrachlorodibenzodioxin co-treated with the compound] results in increased expression of ABCF3 mRNA (PMID 17942748)
- ESR1 protein promotes the reaction [the compound results in decreased expression of ABCG5 mRNA] (PMID 16606610)
- ESR1 protein promotes the reaction [the compound results in decreased expression of ABCG8 mRNA] (PMID 16606610)
- [Tetrachlorodibenzodioxin co-treated with the compound] results in decreased expression of ABHD4 mRNA (PMID 17942748)
- [Tetrachlorodibenzodioxin co-treated with the compound] results in increased expression of ABHD6 mRNA (PMID 17942748)
- [Tetrachlorodibenzodioxin co-treated with the compound] results in decreased expression of ABI3 mRNA (PMID 17942748)
- [Tetrachlorodibenzodioxin co-treated with the compound] results in increased expression of ABL1 mRNA (PMID 17942748)
- [lard co-treated with Cholesterol co-treated with Sucrose co-treated with the compound] results in increased expression of ACACA mRNA (PMID 24440342)
- [Tetrachlorodibenzodioxin co-treated with the compound] results in increased expression of ACAD8 mRNA (PMID 17942748)
- [Tetrachlorodibenzodioxin co-treated with the compound] results in increased expression of ACAD9 mRNA (PMID 17942748)
- [Tetrachlorodibenzodioxin co-treated with the compound] results in increased expression of ACADM mRNA (PMID 17942748)
- [Tetrachlorodibenzodioxin co-treated with the compound] results in increased expression of ACAT2 mRNA (PMID 17942748)
- [Tetrachlorodibenzodioxin co-treated with the compound] results in increased expression of ACAT3 mRNA (PMID 17942748)
- [Tetrachlorodibenzodioxin co-treated with the compound] results in increased expression of ACBD3 mRNA (PMID 17942748)
- [Tetrachlorodibenzodioxin co-treated with the compound] results in increased expression of ACE mRNA (PMID 17942748)
- [lard co-treated with Cholesterol co-treated with Sucrose co-treated with the compound] results in increased expression of ACLY mRNA (PMID 24440342)
- [Tetrachlorodibenzodioxin co-treated with the compound] results in increased expression of ACO1 mRNA (PMID 17942748)
- [Tetrachlorodibenzodioxin co-treated with the compound] results in increased expression of ACOT13 mRNA (PMID 17942748)
- the compound promotes the reaction [[lard co-treated with Cholesterol co-treated with Sucrose] results in increased expression of ACOX1 mRNA] (PMID 24440342)
- [Tetrachlorodibenzodioxin co-treated with the compound] results in increased expression of ACP1 mRNA (PMID 17942748)
- [Tetrachlorodibenzodioxin co-treated with the compound] results in increased expression of ACP3 mRNA (PMID 17942748)
- [Tetrachlorodibenzodioxin co-treated with the compound] results in increased expression of ACP5 mRNA (PMID 17942748)
- [Tetrachlorodibenzodioxin co-treated with the compound] results in increased expression of ACR mRNA (PMID 17942748)
- [Tetrachlorodibenzodioxin co-treated with the compound] results in decreased expression of ACSL1 mRNA (PMID 17942748)
- [Tetrachlorodibenzodioxin co-treated with the compound] results in increased expression of ACSM1 mRNA (PMID 17942748)
- [Tetrachlorodibenzodioxin co-treated with the compound] results in decreased expression of ACTA2 mRNA (PMID 17942748)
- [Tetrachlorodibenzodioxin co-treated with the compound] results in increased expression of ACTG2 mRNA (PMID 17942748)
- [Tetrachlorodibenzodioxin co-treated with the compound] results in increased expression of ACTL7A mRNA (PMID 17942748)
- [Ibuprofen co-treated with hydroxyibuprofen co-treated with Diclofenac co-treated with the compound] results in decreased expression of ACTL9 mRNA (PMID 37844793)
- [Tetrachlorodibenzodioxin co-treated with the compound] results in increased expression of ACTN1 mRNA (PMID 17942748)
- [Tetrachlorodibenzodioxin co-treated with the compound] results in increased expression of ACTN4 mRNA (PMID 17942748)
- [Tetrachlorodibenzodioxin co-treated with the compound] results in increased expression of ACTR2 mRNA (PMID 17942748)
- [Tetrachlorodibenzodioxin co-treated with the compound] results in increased expression of ACTR3 mRNA (PMID 17942748)
- [Tetrachlorodibenzodioxin co-treated with the compound] results in increased expression of ACTR8 mRNA (PMID 17942748)
- [Ibuprofen co-treated with hydroxyibuprofen co-treated with Diclofenac co-treated with the compound] results in increased expression of ACVR1B mRNA (PMID 37844793)
- [Tetrachlorodibenzodioxin co-treated with the compound] results in increased expression of ACY3 mRNA (PMID 17942748)
- [Tetrachlorodibenzodioxin co-treated with the compound] results in increased expression of ACYP2 mRNA (PMID 17942748)
- [Tetrachlorodibenzodioxin co-treated with the compound] results in increased expression of ADA mRNA (PMID 17942748)
- [Tetrachlorodibenzodioxin co-treated with the compound] results in increased expression of ADAM17 mRNA (PMID 17942748)
- [Tetrachlorodibenzodioxin co-treated with the compound] results in increased expression of ADAM18 mRNA (PMID 17942748)
- [Tetrachlorodibenzodioxin co-treated with the compound] results in increased expression of ADAM2 mRNA (PMID 17942748)
- [Tetrachlorodibenzodioxin co-treated with the compound] results in increased expression of ADAM32 mRNA (PMID 17942748)
- [Tetrachlorodibenzodioxin co-treated with the compound] results in increased expression of ADAM8 mRNA (PMID 17942748)
- [Tetrachlorodibenzodioxin co-treated with the compound] results in increased expression of ADAM9 mRNA (PMID 17942748)
- [Tetrachlorodibenzodioxin co-treated with the compound] results in increased expression of ADAMTS1 mRNA (PMID 17942748)
- [Tetrachlorodibenzodioxin co-treated with the compound] results in increased expression of ADARB1 mRNA (PMID 17942748)
- [Tetrachlorodibenzodioxin co-treated with the compound] results in increased expression of ADAT2 mRNA (PMID 17942748)
- [Tetrachlorodibenzodioxin co-treated with the compound] results in increased expression of ADCY2 mRNA (PMID 17942748)
- [Tetrachlorodibenzodioxin co-treated with the compound] results in increased expression of ADCY4 mRNA (PMID 17942748)
- [Tetrachlorodibenzodioxin co-treated with the compound] results in increased expression of ADCY6 mRNA (PMID 17942748)
- [Tetrachlorodibenzodioxin co-treated with the compound] results in increased expression of ADCY7 mRNA (PMID 17942748)
- [Tetrachlorodibenzodioxin co-treated with the compound] results in increased expression of ADCY9 mRNA (PMID 17942748)
- [Tetrachlorodibenzodioxin co-treated with the compound] results in increased expression of ADD3 mRNA (PMID 17942748)
- [Tetrachlorodibenzodioxin co-treated with the compound] results in increased expression of ADGRB2 mRNA (PMID 17942748)
- [Tetrachlorodibenzodioxin co-treated with the compound] results in increased expression of ADGRG3 mRNA (PMID 17942748)
- [Tetrachlorodibenzodioxin co-treated with the compound] results in increased expression of ADGRL1 mRNA (PMID 17942748)
- [Tetrachlorodibenzodioxin co-treated with the compound] results in increased expression of ADH1 mRNA (PMID 17942748)
- [Tetrachlorodibenzodioxin co-treated with the compound] results in increased expression of ADH5 mRNA (PMID 17942748)
- [Tetrachlorodibenzodioxin co-treated with the compound] results in increased expression of ADIPOR1 mRNA (PMID 17942748)
- [Tetrachlorodibenzodioxin co-treated with the compound] results in increased expression of ADIPOR2 mRNA (PMID 17942748)
- [Tetrachlorodibenzodioxin co-treated with the compound] results in increased expression of ADK mRNA (PMID 17942748)
- [Tetrachlorodibenzodioxin co-treated with the compound] results in increased expression of ADM mRNA (PMID 17942748)
- [Tetrachlorodibenzodioxin co-treated with the compound] results in increased expression of ADPGK mRNA (PMID 17942748)
- [Tetrachlorodibenzodioxin co-treated with the compound] results in decreased expression of ADPRHL1 mRNA (PMID 17942748)
- [Tetrachlorodibenzodioxin co-treated with the compound] results in increased expression of AFG1L mRNA (PMID 17942748)
- [Tetrachlorodibenzodioxin co-treated with the compound] results in increased expression of AFG3L1 mRNA (PMID 17942748)
- [Tetrachlorodibenzodioxin co-treated with the compound] results in increased expression of AGAP3 mRNA (PMID 17942748)
- [Tetrachlorodibenzodioxin co-treated with the compound] results in increased expression of AGFG1 mRNA (PMID 17942748)
- [Tetrachlorodibenzodioxin co-treated with the compound] results in increased expression of AGFG2 mRNA (PMID 17942748)
- [Tetrachlorodibenzodioxin co-treated with the compound] results in increased expression of AGPAT4 mRNA (PMID 17942748)
- [Tetrachlorodibenzodioxin co-treated with the compound] results in increased expression of AGR2 mRNA (PMID 17942748)
- [Tetrachlorodibenzodioxin co-treated with the compound] results in increased expression of AGTR2 mRNA (PMID 17942748)
- [Tetrachlorodibenzodioxin co-treated with the compound] results in increased expression of AHSA1 mRNA (PMID 17942748)
- [Tetrachlorodibenzodioxin co-treated with the compound] results in increased expression of AHSG mRNA (PMID 17942748)
- [Tetrachlorodibenzodioxin co-treated with the compound] results in increased expression of AHSP mRNA (PMID 17942748)
- [Tetrachlorodibenzodioxin co-treated with the compound] results in increased expression of AIF1 mRNA (PMID 17942748)
- [Tetrachlorodibenzodioxin co-treated with the compound] results in increased expression of AIFM1 mRNA (PMID 17942748)
- [Tetrachlorodibenzodioxin co-treated with the compound] results in increased expression of AIFM2 mRNA (PMID 17942748)
- [Tetrachlorodibenzodioxin co-treated with the compound] results in increased expression of AIG1 mRNA (PMID 17942748)
- [Tetrachlorodibenzodioxin co-treated with the compound] results in increased expression of AIMP1 mRNA (PMID 17942748)
- [Tetrachlorodibenzodioxin co-treated with the compound] results in increased expression of AKAP3 mRNA (PMID 17942748)
- [Tetrachlorodibenzodioxin co-treated with the compound] results in increased expression of AKAP4 mRNA (PMID 17942748)
- [Tetrachlorodibenzodioxin co-treated with the compound] results in decreased expression of AKAP8 mRNA (PMID 17942748)
- [Ibuprofen co-treated with hydroxyibuprofen co-treated with Diclofenac co-treated with the compound] results in decreased expression of AKR1B7 mRNA (PMID 37844793)
- [Tetrachlorodibenzodioxin co-treated with the compound] results in increased expression of AKT1 mRNA (PMID 17942748)
- [Tetrachlorodibenzodioxin co-treated with the compound] results in increased expression of AKT1S1 mRNA (PMID 17942748)
- [Tetrachlorodibenzodioxin co-treated with the compound] results in increased expression of AKT2 mRNA (PMID 17942748)
- [Tetrachlorodibenzodioxin co-treated with the compound] results in increased expression of AKTIP mRNA (PMID 17942748)
- [Tetrachlorodibenzodioxin co-treated with the compound] results in increased expression of ALAD mRNA (PMID 17942748)
- [Tetrachlorodibenzodioxin co-treated with the compound] results in increased expression of ALAS2 mRNA (PMID 17942748)
- [Tetrachlorodibenzodioxin co-treated with the compound] results in decreased expression of ALB mRNA (PMID 17942748)
- [Tetrachlorodibenzodioxin co-treated with the compound] results in increased expression of ALB mRNA (PMID 17942748)
- [Tetrachlorodibenzodioxin co-treated with the compound] results in increased expression of ALDH1L1 mRNA (PMID 17942748)
- [Tetrachlorodibenzodioxin co-treated with the compound] results in increased expression of ALDH3B1 mRNA (PMID 17942748)
- [Tetrachlorodibenzodioxin co-treated with the compound] results in increased expression of ALDH5A1 mRNA (PMID 17942748)
- [Tetrachlorodibenzodioxin co-treated with the compound] results in increased expression of ALDOA mRNA (PMID 17942748)
- [Tetrachlorodibenzodioxin co-treated with the compound] results in increased expression of ALDOC mRNA (PMID 17942748)
- [Tetrachlorodibenzodioxin co-treated with the compound] results in increased expression of ALG3 mRNA (PMID 17942748)
- [Tetrachlorodibenzodioxin co-treated with the compound] results in increased expression of ALG9 mRNA (PMID 17942748)
- [Tetrachlorodibenzodioxin co-treated with the compound] results in increased expression of ALOX12 mRNA (PMID 17942748)
- [Tetrachlorodibenzodioxin co-treated with the compound] results in increased expression of ALOX12E mRNA (PMID 17942748)
- [Ibuprofen co-treated with hydroxyibuprofen co-treated with Diclofenac co-treated with the compound] results in increased expression of ALOX15 mRNA (PMID 37844793)
- 18alpha-glycyrrhetinic acid inhibits the reaction [the compound results in increased expression of ALPL protein] (PMID 38244730)
- alisol B 23-acetate inhibits the reaction [the compound results in increased secretion of ALPL protein] (PMID 26040663)
- CXCL10 promotes the reaction [the compound results in increased secretion of ALPL protein] (PMID 36329302)
- Digoxin inhibits the reaction [the compound results in increased secretion of ALPL protein] (PMID 36329302)
- [the compound co-treated with IL17A protein] results in increased secretion of ALPL protein (PMID 36329302)
- Ursodeoxycholic Acid inhibits the reaction [the compound results in increased expression of ALPL protein] (PMID 38244730)
- [Tetrachlorodibenzodioxin co-treated with the compound] results in increased expression of ALPPL2 mRNA (PMID 17942748)
- [Tetrachlorodibenzodioxin co-treated with the compound] results in increased expression of ALS2 mRNA (PMID 17942748)
- [Tetrachlorodibenzodioxin co-treated with the compound] results in increased expression of AMBP mRNA (PMID 17942748)
- [Tetrachlorodibenzodioxin co-treated with the compound] results in increased expression of AMFR mRNA (PMID 17942748)
- [Ibuprofen co-treated with hydroxyibuprofen co-treated with Diclofenac co-treated with the compound] results in decreased expression of AMH mRNA (PMID 37844793)
- [Tetrachlorodibenzodioxin co-treated with the compound] results in increased expression of AMPH mRNA (PMID 17942748)
- [Tetrachlorodibenzodioxin co-treated with the compound] results in decreased expression of AMY1 mRNA (PMID 17942748)
- [Tetrachlorodibenzodioxin co-treated with the compound] results in decreased expression of AMY2A5 mRNA (PMID 17942748)
- [Tetrachlorodibenzodioxin co-treated with the compound] results in increased expression of ANAPC1 mRNA (PMID 17942748)
- [Tetrachlorodibenzodioxin co-treated with the compound] results in increased expression of ANK mRNA (PMID 17942748)
- [Tetrachlorodibenzodioxin co-treated with the compound] results in increased expression of ANK1 mRNA (PMID 17942748)
- [Tetrachlorodibenzodioxin co-treated with the compound] results in increased expression of ANKRD10 mRNA (PMID 17942748)
- [Tetrachlorodibenzodioxin co-treated with the compound] results in increased expression of ANKRD17 mRNA (PMID 17942748)
- [Tetrachlorodibenzodioxin co-treated with the compound] results in increased expression of ANKRD24 mRNA (PMID 17942748)
- [Tetrachlorodibenzodioxin co-treated with the compound] results in increased expression of ANKS1 mRNA (PMID 17942748)
- [Tetrachlorodibenzodioxin co-treated with the compound] results in increased expression of ANP32B mRNA (PMID 17942748)
- [Tetrachlorodibenzodioxin co-treated with the compound] results in increased expression of ANTXR2 mRNA (PMID 17942748)
- [Tetrachlorodibenzodioxin co-treated with the compound] results in increased expression of ANXA13 mRNA (PMID 17942748)
- [Tetrachlorodibenzodioxin co-treated with the compound] results in increased expression of ANXA2 mRNA (PMID 17942748)
- [Tetrachlorodibenzodioxin co-treated with the compound] results in increased expression of ANXA3 mRNA (PMID 17942748)
- [Tetrachlorodibenzodioxin co-treated with the compound] results in increased expression of ANXA6 mRNA (PMID 17942748)
- [Ibuprofen co-treated with hydroxyibuprofen co-treated with Diclofenac co-treated with the compound] results in increased expression of ANXA8 mRNA (PMID 37844793)
- [Tetrachlorodibenzodioxin co-treated with the compound] results in decreased expression of AP1B1 mRNA (PMID 17942748)
- [Tetrachlorodibenzodioxin co-treated with the compound] results in increased expression of AP1G1 mRNA (PMID 17942748)
- [Tetrachlorodibenzodioxin co-treated with the compound] results in increased expression of AP1M2 mRNA (PMID 17942748)
- [Tetrachlorodibenzodioxin co-treated with the compound] results in increased expression of AP1S1 mRNA (PMID 17942748)
- [Tetrachlorodibenzodioxin co-treated with the compound] results in decreased expression of AP2A1 mRNA (PMID 17942748)
- [Tetrachlorodibenzodioxin co-treated with the compound] results in increased expression of AP2B1 mRNA (PMID 17942748)
- [Tetrachlorodibenzodioxin co-treated with the compound] results in increased expression of AP2M1 mRNA (PMID 17942748)
- [Tetrachlorodibenzodioxin co-treated with the compound] results in increased expression of AP3B1 mRNA (PMID 17942748)
- [Tetrachlorodibenzodioxin co-treated with the compound] results in increased expression of AP3M1 mRNA (PMID 17942748)
- [Tetrachlorodibenzodioxin co-treated with the compound] results in increased expression of AP3S1 mRNA (PMID 17942748)
- [Tetrachlorodibenzodioxin co-treated with the compound] results in increased expression of AP3S2 mRNA (PMID 17942748)
- [Tetrachlorodibenzodioxin co-treated with the compound] results in increased expression of AP4M1 mRNA (PMID 17942748)
- [Tetrachlorodibenzodioxin co-treated with the compound] results in increased expression of APBA3 mRNA (PMID 17942748)
- [Tetrachlorodibenzodioxin co-treated with the compound] results in increased expression of APBB2 mRNA (PMID 17942748)
- [Tetrachlorodibenzodioxin co-treated with the compound] results in increased expression of APBB3 mRNA (PMID 17942748)
- [Tetrachlorodibenzodioxin co-treated with the compound] results in increased expression of APEH mRNA (PMID 17942748)
- [Tetrachlorodibenzodioxin co-treated with the compound] results in increased expression of APEX1 mRNA (PMID 17942748)
- [Tetrachlorodibenzodioxin co-treated with the compound] results in increased expression of APEX2 mRNA (PMID 17942748)
- [Tetrachlorodibenzodioxin co-treated with the compound] results in increased expression of APLP1 mRNA (PMID 17942748)
- [Tetrachlorodibenzodioxin co-treated with the compound] results in increased expression of APOA1 mRNA (PMID 17942748)
- [the compound co-treated with IL1B protein] results in increased expression of APOA4 mRNA (PMID 12072388)
- [Tetrachlorodibenzodioxin co-treated with the compound] results in increased expression of APOA4 mRNA (PMID 17942748)
- [Tetrachlorodibenzodioxin co-treated with the compound] results in increased expression of APOB mRNA (PMID 17942748)
- [Tetrachlorodibenzodioxin co-treated with the compound] results in decreased expression of APOE mRNA (PMID 17942748)
- [Tetrachlorodibenzodioxin co-treated with the compound] results in increased expression of APOH mRNA (PMID 17942748)
- [Tetrachlorodibenzodioxin co-treated with the compound] results in increased expression of APOM mRNA (PMID 17942748)
- [Tetrachlorodibenzodioxin co-treated with the compound] results in decreased expression of APP mRNA (PMID 17942748)
- [Tetrachlorodibenzodioxin co-treated with the compound] results in increased expression of APRT mRNA (PMID 17942748)
- [Tetrachlorodibenzodioxin co-treated with the compound] results in decreased expression of AQP1 mRNA (PMID 17942748)
- [Tetrachlorodibenzodioxin co-treated with the compound] results in increased expression of AQP3 mRNA (PMID 17942748)
- [Tetrachlorodibenzodioxin co-treated with the compound] results in increased expression of AQP7 mRNA (PMID 17942748)
- [Tetrachlorodibenzodioxin co-treated with the compound] results in increased expression of AQP8 mRNA (PMID 17942748)
- [Tetrachlorodibenzodioxin co-treated with the compound] results in increased expression of ARAF mRNA (PMID 17942748)
- [Tetrachlorodibenzodioxin co-treated with the compound] results in increased expression of ARC mRNA (PMID 17942748)
- [Tetrachlorodibenzodioxin co-treated with the compound] results in increased expression of ARCN1 mRNA (PMID 17942748)
- [Tetrachlorodibenzodioxin co-treated with the compound] results in increased expression of ARF2 mRNA (PMID 17942748)
- [Tetrachlorodibenzodioxin co-treated with the compound] results in increased expression of ARF4 mRNA (PMID 17942748)
- [Tetrachlorodibenzodioxin co-treated with the compound] results in increased expression of ARFGAP2 mRNA (PMID 17942748)
- [Tetrachlorodibenzodioxin co-treated with the compound] results in increased expression of ARFIP2 mRNA (PMID 17942748)
- [Tetrachlorodibenzodioxin co-treated with the compound] results in increased expression of ARG1 mRNA (PMID 17942748)
- [Tetrachlorodibenzodioxin co-treated with the compound] results in increased expression of ARHGAP1 mRNA (PMID 17942748)
- [Tetrachlorodibenzodioxin co-treated with the compound] results in increased expression of ARHGAP17 mRNA (PMID 17942748)
- [Tetrachlorodibenzodioxin co-treated with the compound] results in decreased expression of ARHGAP18 mRNA (PMID 17942748)
- [Tetrachlorodibenzodioxin co-treated with the compound] results in increased expression of ARHGAP22 mRNA (PMID 17942748)
- [Tetrachlorodibenzodioxin co-treated with the compound] results in increased expression of ARHGAP8 mRNA (PMID 17942748)
- [Tetrachlorodibenzodioxin co-treated with the compound] results in increased expression of ARHGDIG mRNA (PMID 17942748)
- [Tetrachlorodibenzodioxin co-treated with the compound] results in increased expression of ARHGEF1 mRNA (PMID 17942748)
- [Tetrachlorodibenzodioxin co-treated with the compound] results in increased expression of ARHGEF12 mRNA (PMID 17942748)
- [Tetrachlorodibenzodioxin co-treated with the compound] results in increased expression of ARHGEF18 mRNA (PMID 17942748)
- [Tetrachlorodibenzodioxin co-treated with the compound] results in increased expression of ARHGEF6 mRNA (PMID 17942748)
- [Tetrachlorodibenzodioxin co-treated with the compound] results in increased expression of ARHGEF7 mRNA (PMID 17942748)
- [Tetrachlorodibenzodioxin co-treated with the compound] results in increased expression of ARID1B mRNA (PMID 17942748)
- [Tetrachlorodibenzodioxin co-treated with the compound] results in increased expression of ARID3B mRNA (PMID 17942748)
- [Ibuprofen co-treated with hydroxyibuprofen co-treated with Diclofenac co-treated with the compound] results in increased expression of ARID4A mRNA (PMID 37844793)
- [Tetrachlorodibenzodioxin co-treated with the compound] results in increased expression of ARID4A mRNA (PMID 17942748)
- [Tetrachlorodibenzodioxin co-treated with the compound] results in increased expression of ARID5B mRNA (PMID 17942748)
- [Tetrachlorodibenzodioxin co-treated with the compound] results in increased expression of ARL1 mRNA (PMID 17942748)
- [Tetrachlorodibenzodioxin co-treated with the compound] results in increased expression of ARL2 mRNA (PMID 17942748)
- [Tetrachlorodibenzodioxin co-treated with the compound] results in increased expression of ARL2BP mRNA (PMID 17942748)
- [Tetrachlorodibenzodioxin co-treated with the compound] results in increased expression of ARL6IP1 mRNA (PMID 17942748)
- [Tetrachlorodibenzodioxin co-treated with the compound] results in increased expression of ARMC1 mRNA (PMID 17942748)
- [Tetrachlorodibenzodioxin co-treated with the compound] results in increased expression of ARMCX2 mRNA (PMID 17942748)
- [Tetrachlorodibenzodioxin co-treated with the compound] results in increased expression of ARPC2 mRNA (PMID 17942748)
- [Tetrachlorodibenzodioxin co-treated with the compound] results in increased expression of ARPC3 mRNA (PMID 17942748)
- [Tetrachlorodibenzodioxin co-treated with the compound] results in increased expression of ARPC4 mRNA (PMID 17942748)
- [Ibuprofen co-treated with hydroxyibuprofen co-treated with Diclofenac co-treated with the compound] results in increased expression of ARRB1 mRNA (PMID 37844793)
- [Tetrachlorodibenzodioxin co-treated with the compound] results in decreased expression of ART3 mRNA (PMID 17942748)
- [Tetrachlorodibenzodioxin co-treated with the compound] results in increased expression of ARVCF mRNA (PMID 17942748)
- [Tetrachlorodibenzodioxin co-treated with the compound] results in increased expression of AS3MT mRNA (PMID 17942748)
- [Tetrachlorodibenzodioxin co-treated with the compound] results in increased expression of ASB12 mRNA (PMID 17942748)
- [Tetrachlorodibenzodioxin co-treated with the compound] results in increased expression of ASB17 mRNA (PMID 17942748)
- [Tetrachlorodibenzodioxin co-treated with the compound] results in increased expression of ASB6 mRNA (PMID 17942748)
- [Tetrachlorodibenzodioxin co-treated with the compound] results in increased expression of ASB8 mRNA (PMID 17942748)

Compound: Ethinyl Estradiol (MeSH D004997)
